ATP + D-Alanine + G13192 <=> AMP + Diphosphate + G13193
KEGG reaction R12904

Equation:
ATP + D-Alanine + G13192 <=> AMP + Diphosphate + G13193

Compounds:
  ATP (C00002, C10H16N5O13P3)
  Diphosphate (C00013, H4P2O7)
  AMP (C00020, C10H14N5O7P)
  D-Alanine (C00133, C3H7NO2)

Pathways:
  Teichoic acid biosynthesis (map00552)

Enzymes:
  D-alanine---poly(phosphoribitol) ligase (EC 6.1.1.13)

Orthologs:
  D-alanine--poly(phosphoribitol) ligase subunit 1 (dltA, K03367)
  membrane protein involved in D-alanine export (dltB, K03739)
  D-alanine transfer protein (dltD, K03740)
  D-alanine--poly(phosphoribitol) ligase subunit 2 (dltC, K14188)
